Secosteroids
organism not stated, Comparative Toxicogenomics Database, MeSH D012632

Interactions in context:
- Secosteroids binds to and results in increased activity of VDR protein (PMID 16054704)
